MNXR143948: reaction in the MetaNetX namespace

Reaction: UDP (MNXM1102128) + (+)-secoisolariciresinol diglucoside (MNXM130570) + H(+) (MNXM1) = (+)-secoisolariciresinol monoglucoside (MNXM115223) + UDP-alpha-D-glucose (MNXM1364019)
Mass and charge balanced.
Compounds:
- UDP (MNXM1102128; chebi:58223), C9H11N2O12P2, charge -3, SMILES O=C1C=CN([C@@H]2O[C@H](COP(=O)([O-])OP(=O)([O-])[O-])[C@@H](O)[C@H]2O)C(=O)N1
- (+)-secoisolariciresinol diglucoside (MNXM130570; metacycM:CPD-16684), C32H46O16, charge 0, SMILES COC1=CC(C[C@H](CO[C@H]2O[C@@H](CO)[C@H](O)[C@@H](O)[C@@H]2O)[C@@H](CO[C@H]2O[C@@H](CO)[C@H](O)[C@@H](O)[C@@H]2O)CC2=CC(OC)=C(O)C=C2)=CC=C1O
- H(+) (MNXM1; mnx:PROTON), H, charge 1, SMILES [H+]
- (+)-secoisolariciresinol monoglucoside (MNXM115223; metacycM:CPD-16683), C26H36O11, charge 0, SMILES COC1=CC(C[C@H](CO[C@H]2O[C@@H](CO)[C@H](O)[C@@H](O)[C@@H]2O)[C@@H](CO)CC2=CC(OC)=C(O)C=C2)=CC=C1O
- UDP-alpha-D-glucose (MNXM1364019; chebi:58885), C15H22N2O17P2, charge -2, SMILES O=C1C=CN([C@@H]2O[C@H](COP(=O)([O-])OP(=O)([O-])O[C@H]3O[C@H](CO)[C@@H](O)[C@H](O)[C@H]3O)[C@@H](O)[C@H]2O)C(=O)N1
EC numbers: 2.4.1

The same reaction in each source database:
- MetaCyc RXN-15443: UDP-alpha-D-glucose + (+)-secoisolariciresinol monoglucoside => (+)-secoisolariciresinol diglucoside + UDP + H+
- ModelSEED rxn42394: UDP-glucose + (+)-secoisolariciresinol monoglucoside = UDP + (+)-secoisolariciresinol diglucoside
